((2-n-butyl-6,7-dichloro-2-cyclopentyl-2,3-dihydro-1-oxo-1H-inden-5-yl)oxy)acetic acid
Oryctolagus cuniculus, Comparative Toxicogenomics Database, MeSH C095651

((2-n-butyl-6,7-dichloro-2-cyclopentyl-2,3-dihydro-1-oxo-1H-inden-5-yl)oxy)acetic acid results in decreased activity of protein:
- SLC12A4 (PMID 10913127)
